A KEGG ortholog group

Name of this ortholog: inter-alpha-trypsin inhibitor heavy chain H1
KEGG ortholog K19014
Symbol: ITIH1, SHAP

Genes in model organisms:
- Homo sapiens (human): ITIH1
- Rattus norvegicus (rat): Itih1
